Pathway figure: Using WGCNA (weighted gene co-expression network analysis) to identify the hub genes of skin hair follicle development in fetus stage of Inner Mongolia cashmere goat
Paper: Using WGCNA (weighted gene co-expression network analysis) to identify the hub genes of skin hair follicle development in fetus stage of Inner Mongolia cashmere goat. Zhihong Wu, et al. PLoS One. 2020;15(12):e0243507. PMC7755285, Fig 11
Candidate Homo sapiens genes, from OCR of the figure and alias matching: MTOR, CDH1, UNC5B, CTNNBIP1, GADD45B, KLF4, GNG4, PLCG2, SSH3, SESN2, PPP2R1B, SGK1, CDKN1A, EFNA3, CLDN1, HSPA2, FZD10, EPHA2, BAMBI, DUSP2, RPS6KA1, ATP6V1B1, EPHA1, SLC3A2, LPIN3, BMP4, FZD7, PLA2G2F, ALOX12, EPB41L4B, LIMK2, DGKQ, SMAD7, LPCAT3, F11R, CLDN4

Caption: Nodes with yellow background: Signal pathways; nodes with blue background: Genes; red boxes: Genes enriched in at least three signal pathways.
